Cish (MGI:MGI:103159)
GO-CAM causal activity model. Organism: Mus musculus.

Annotated activities:
- Cish acts causally upstream of or within negative regulation of cytokine-mediated signaling pathway [direct assay: PMID 12618484]
- Cish has protein binding; input Prkca [physical interaction: PMID 12618484]
Other statements:
- Cish (located in plasma membrane) [direct assay: PMID 12618484]